lydicene synthase
EC 4.2.3.210
Class: Lyases > Carbon-oxygen lyases > Acting on phosphates
Systematic name: geranylgerany-diphosphate diphosphate-lyase (lydicene-forming)
Also called: StlTC

Reaction:
- geranylgeranyl diphosphate = lydicene + diphosphate

Reactions in KEGG:
- Geranylgeranyl diphosphate <=> Lydicene + Diphosphate (R13103)

Substrates:
- geranylgeranyl diphosphate

Products:
- lydicene; diphosphate

Comment:
- Requires Mg2+. Characterized from the bacterium Streptomyces lydicus.

Orthologs:
- lydicene synthase (stlTC, K26354)

History:
- EC 4.2.3.210 created 2022

References:
- Yang YL et al. Discovery and Characterization of a New Family of Diterpene Cyclases in Bacteria and Fungi. Angew Chem Int Ed Engl 56:4749-4752 (2017) PMID:28371074
